hypothetical protein (PA2589)

Organism: Pseudomonas aeruginosa PAO1
Location: Cytoplasmic Membrane
General function: transmembrane transport

Gene Ontology
Component: integral component of membrane
Process: transmembrane transport